CUL5: innate immunity interactions
Curated in InnateDB. Organism: Homo sapiens.

- ASB13 interacts with CUL5 (physical association). affinity chromatography technology, PMID 21145461; anti tag coimmunoprecipitation, epithelial cell, embryonic kidney cell line, PMID 21145461; affinity chromatography technology, PMID 24337577
- ASB6 interacts with CUL5 (physical association). anti tag coimmunoprecipitation, PMID 16325183; affinity chromatography technology, PMID 16325183; affinity chromatography technology, PMID 21145461; anti tag coimmunoprecipitation, epithelial cell, embryonic kidney cell line, PMID 21145461; affinity chromatography technology, PMID 24337577
- CAND1 interacts with CUL5 (physical association). affinity chromatography technology, PMID 21249194; affinity chromatography technology, PMID 21145461; affinity chromatography technology, PMID 12504025; affinity chromatography technology, PMID 22405651; anti tag coimmunoprecipitation, epithelial cell, embryonic kidney cell line, PMID 21145461
- COPS6 interacts with CUL5 (physical association). affinity chromatography technology, PMID 19615732; affinity chromatography technology, PMID 21145461; affinity chromatography technology, PMID 19295130; anti tag coimmunoprecipitation, epithelial cell, embryonic kidney cell line, PMID 21145461
- CUL5 interacts with ASB3 (physical association). affinity chromatography technology, PMID 17353931; affinity chromatography technology, PMID 21145461; affinity chromatography technology, PMID 18187417; anti tag coimmunoprecipitation, epithelial cell, embryonic kidney cell line, PMID 21145461; affinity chromatography technology, PMID 24337577
- CUL5 interacts with SOCS6 (physical association). affinity chromatography technology, PMID 21030588; affinity chromatography technology, PMID 21145461; anti tag coimmunoprecipitation, epithelial cell, embryonic kidney cell line, PMID 21145461
- CUL5 interacts with TCEB2 (physical association). affinity chromatography technology, PMID 21119685; affinity chromatography technology, PMID 21145461; affinity chromatography technology, PMID 17351129; affinity chromatography technology, PMID 15574593; affinity chromatography technology, PMID 16530799; affinity chromatography technology, PMID 14564014; anti tag coimmunoprecipitation, epithelial cell, embryonic kidney cell line, PMID 21145461; affinity chromatography technology, PMID 24076655; pull down, PMID 24402281
- CUL5 physically interacts with LRRC41 (physical interaction). anti tag coimmunoprecipitation, kidney cell line, PMID 15601820
- CUL5 physically interacts with SOCS3 (physical interaction). anti tag coimmunoprecipitation, kidney cell line, PMID 15601820
- CUL5 physically interacts with SPSB1 (physical interaction). anti tag coimmunoprecipitation, kidney cell line, PMID 15601820
- Complex of 7 interactors (physical association). anti tag coimmunoprecipitation, epithelial cell, embryonic kidney cell line, PMID 22174154
- DCUN1D1 interacts with CUL5 (physical association). affinity chromatography technology, PMID 21145461; anti tag coimmunoprecipitation, epithelial cell, embryonic kidney cell line, PMID 21145461; affinity chromatography technology, PMID 19617556; anti tag coimmunoprecipitation, PMID 19617556
- NEDD8 interacts with CUL5 (physical association). affinity chromatography technology, PMID 21119685; affinity chromatography technology, PMID 18274552; affinity chromatography technology, PMID 20847044; affinity chromatography technology, PMID 18247557; affinity chromatography technology, PMID 21145461; affinity chromatography technology, PMID 22405651; anti tag coimmunoprecipitation, epithelial cell, embryonic kidney cell line, PMID 21145461; affinity chromatography technology, PMID 24654937
- RAB40C physically interacts with CUL5 (physical interaction). anti tag coimmunoprecipitation, kidney cell line, PMID 15601820
- SPSB2 physically interacts with CUL5 (physical interaction). anti tag coimmunoprecipitation, kidney cell line, PMID 15601820
- TCEB1 interacts with CUL5 (physical association). affinity chromatography technology, PMID 21199876; affinity chromatography technology, PMID 15574593; affinity chromatography technology, PMID 21145461; affinity chromatography technology, PMID 17351129; affinity chromatography technology, PMID 14564014; affinity chromatography technology, PMID 16530799; anti tag coimmunoprecipitation, epithelial cell, embryonic kidney cell line, PMID 21145461; affinity chromatography technology, PMID 24076655; pull down, PMID 24402281
- WSB1 physically interacts with CUL5 (physical interaction). anti tag coimmunoprecipitation, kidney cell line, PMID 15601820